Network of interactions significantly enriched for genes displaying altered methylation patterns following treatment with valeric acid
Valerian and valeric acid inhibit growth of breast cancer cells possibly by mediating epigenetic modifications. Fengqin Shi, et al. Sci Rep. 2021;11:2519. PMC7844014, F6

Network of interactions significantly enriched for genes displaying altered methylation patterns following treatment with valeric acid. This network was identified by the IPA as being the most significantly associated with the set of input genes and molecules within this network have functional relevance in “RNA post-transcriptional modification, Cancer, and Developmental disorder” (p = 10E−59). Of the 27 genes present in the network, 26 were significantly hypermethylated are shaded in green, while only 1 was hypomethylated are shaded in red. Each interaction is supported by at least one literature reference identified in the Ingenuity Pathway Knowledge Base, with solid lines representing direct interactions, and dashed lines representing indirect interactions.

Possible Homo sapiens genes, matched automatically to the figure's text: FYTTD1, ZNF317, DHX16, DDX39B, FKBP3, SREK1, ILF2, SAFB, SRSF2, ATG16L1, PRCC, MOV10, FNTB, RIT1, HDAC6, ATG12, NASP, MUC1, TRAPPC12, HMMR, TRAPPC6B, PTPN14, EPS8, CTNNA3, LANCL1
